Lipid Biosynthesis (Tetraethers) in Methanothermobacter marburgensis str. Marburg
Subsystem of Casini2022 - Methanothermobacter marburgensis Marburg (BioModels MODEL2211290003), a genome-scale metabolic model of Methanothermobacter marburgensis str. Marburg. It holds 9 reactions.

1. Caldarchaeol synthesis (CARS)
   2 saturated dephosphorylated archaeol (sat archaeol, core archaeol), and de-CMPed (just an OH group) <=> Caldarchaeol, dibiphytanyldiglyceroltetraether, core GDGT + 2 H2, dihydrogen  (cytosol)

2. alpha-D-glucosylcaldarchaeol (G-GDGT) synthesis (GCARS)
   saturated dephosphorylated archaeol (sat archaeol, core archaeol), and de-CMPed (just an OH group) + monoglucosylarchaeol (MGA), G-AR <=> alpha-D-glucosylcaldarchaeol, monoglucosyl-caldarchaeol, G-GDGT + 2 H2, dihydrogen  (cytosol)

3. Gentiobiosyl-caldarchaeol (2G-GDGT) synthesis (2GCARS)
   saturated dephosphorylated archaeol (sat archaeol, core archaeol), and de-CMPed (just an OH group) + Diglucosylarchaeol (DGA), 2G-AR <=> Gentiobiosyl-caldarchaeol, 2G-GDGT + 2 H2, dihydrogen  (cytosol)

4. (saturated) sn-Caldarchaeo-1-phosphoethanolamine (PE-GDGT) synthesis (PECARS)
   saturated dephosphorylated archaeol (sat archaeol, core archaeol), and de-CMPed (just an OH group) + saturated archaetidylethanolamine (PE) PE-AR <=> sn-Caldarchaeo-1-phosphoethanolamine (PE-GDGT) + 2 H2, dihydrogen  (cytosol)

5. 2x sn-Caldarchaeo-1-phosphoethanolamine (PE PE-GDGT) synthesis (2PECARS)
   2 saturated archaetidylethanolamine (PE) PE-AR <=> 2x sn-Caldarchaeo-1-phosphoethanolamine (PE PE-GDGT) + 2 H2, dihydrogen  (cytosol)

6. saturated archaetidylinositol and archaeol, PI-GDGT synthesis (PICARS)
   saturated archaetidylinositol, 2,3-O-phytanyl-sn-glycero-1-phospho-myo-inositol, (PI saturated) + saturated dephosphorylated archaeol (sat archaeol, core archaeol), and de-CMPed (just an OH group) <=> saturated archaetidylinositol and archaeol, PI-GDGT + 2 H2, dihydrogen  (cytosol)

7. saturated archaetidylinositol and Diglucosylarchaeol (DGA) synthesis (2GPICARS)
   saturated archaetidylinositol, 2,3-O-phytanyl-sn-glycero-1-phospho-myo-inositol, (PI saturated) + Diglucosylarchaeol (DGA), 2G-AR <=> saturated archaetidylinositol and Diglucosylarchaeol (DGA), 2G PI + 2 H2, dihydrogen  (cytosol)

8. monoglucosylarchaeol (MGA) and saturated archaetidylethanolamine (PE) synthesis (GPECARS)
   saturated archaetidylethanolamine (PE) PE-AR + monoglucosylarchaeol (MGA), G-AR <=> monoglucosylarchaeol (MGA) and saturated archaetidylethanolamine (PE) + H2, dihydrogen  (cytosol)

9. Diglucosylarchaeol (DGA) and saturated archaetidylethanolamine (PE) synthesis (2GPECARS)
   Diglucosylarchaeol (DGA), 2G-AR + saturated archaetidylethanolamine (PE) PE-AR <=> Diglucosylarchaeol (DGA) and saturated archaetidylethanolamine (PE), 2G PE (GDGT) + H2, dihydrogen  (cytosol)